Radiation effects on antitumor immune responses: current perspectives and challenges.
Radiation effects on antitumor immune responses: current perspectives and challenges. Thomas Walle, et al. Ther Adv Med Oncol. 2018;10:1758834017742575. PMC5784573, Figure 2

Mechanistic changes in the antitumor immune response after radiotherapy.(I) RT triggers the recruitment of DCs to the tumor site by inducing adenosine triphosphate release.– Subsequently, calreticulin is translocated to the tumor cell surface, which triggers their phagocytosis., HMGB1 released after RT promotes processing and cross-presentation of tumor antigens taken up by DCs., Moreover, phagocytosis of irradiated tumor cells activates the cytosolic DNA sensing cGAS/STING pathway leading to the induction of IFN-β. This, together with complement activated by RT leads to DC maturation.– (II) DCs then migrate to the tumor-draining lymph nodes and prime CD8+ T cells,, which express high levels of PD-1, thus representing optimal targets for checkpoint inhibitors.,, In combination with IT, low-dose irradiation facilitates T-cell extravasation, which is mediated by iNOS+ macrophages and further perpetuated by the IFN-γ-dependent induction of adhesion molecules on the endothelium., After RT alone, immunosuppressive CD11b+ cells are recruited from the bone marrow and drive tumor regrowth and vasculogenesis and in an MMP-9-dependent manner.– These CD11b+ myeloid cells are lured into the tumor tissue by radiation-induced CSF-1, CCL2 or CXCL12.,,– Of note, the TME after RT fosters the secretion of CXCL12 by TGF-β and NO-mediated upregulation of HIF-1α., In contrast to these immunosuppressive chemokines, CXCL16 and CXCL9/10 can attract cytotoxic T cells and thereby enhance IT efficacy.– (III) Once T cells activated by RT have infiltrated the tumor tissue, they encounter a heavily modified TME, which, in conjunction with IT, they can also modulate by killing immunosuppressive MDSCs by TNF-α or in a TCR-dependent manner.– Radiation induces a plethora of cytokines including type I and II IFNs, which, next to their already-discussed functions, can directly activate leukocytes and have direct cytotoxic effects on tumor cells.,, However, several immunosuppressive cytokines are released into the TME post-RT such as TGF-β and IL-6 leading to epithelial–mesenchymal transition, invasiveness and radioresistance.,, IT helps to shift the post-RT cytokine milieu towards antitumor immunity. RT also alters IT efficacy by quantitative and qualitative changes in tumor-infiltrating immunosuppressive leukocytes. CD11b+ myeloid cells expand due to CSF-1 induction and depending on radiation-dose macrophages, are skewed towards an M1- or M2-like phenotype, with the latter being sequestered in hypoxic areas.,,– In addition, Tregs accumulate due to priming by Langerhans cells and their intrinsic radioresistance., (IV) Finally, RT induces the expression of several molecules and receptors on the tumor cell surface, like MHC-I molecules,, TNFR superfamily members,– ATM-dependent induction of ligands for the NKG2D receptor– and calreticulin, leading to enhanced tumor cell killing by CD8+ T and NK cells.,,, However, RT can also induce excess levels of PD-L1 on tumor cells and thereby induce T-cell anergy underlining the rationale for combining RT and IT.,,,–ATM, ataxia teleangiectasia mutated; ATP, adenosine triphosphate; cGAS, cyclic GMP-AMP synthase; CCL, C-C motif chemokine ligand; CSF-1, colony stimulating factor-1; CXCL, C-X-C motif chemokine ligand; DC, dendritic cell; HIF-1α, hypoxia-inducible factor-1 alpha; HMGB1, high mobility group box 1; IFN, interferon; IL, interleukin; iNOS, nitric oxide synthase 2; IT, immunotherapy; LGP2, laboratories of genetics and physiology 2; M1, M1-like macrophage (iNOShi, Arg1lo, Fizz-1lo); M2, M2-like macrophage (iNOSlo Arg1hi, Fizz-1lo) MDSC, myeloid-derived suppressor cell; MHC-I, major histocompatibility complex I; MMP-9, matrix metalloproteinase 9; NK, natural killer cell; NKG2D, killer cell lectin-like receptor K1; NO, nitric oxide; PD-1, programmed-cell-death 1; PD-L1, programmed-cell-death ligand 1, CD274 molecule; RT, radiotherapy; STING, transmembrane protein 173; TCR, T cell receptor; TGF-β, transforming growth-factor beta, TME, tumor microenvironment; TNF, tumor necrosis factor; TNFR, tumor necrosis factor receptor; Treg, regulatory T cell.

Text mining of the figure suggests these Homo sapiens genes: FAS, CGAS, ATM, C3, HMGB1, C5AR1, C3AR1, TLR4, CD80, CD86, CD28, CXCL16, CCL2, ICAM1, VCAM1
